Class: transporter

Ligands:
- Approved drug: deutetrabenazine (inhibitor, inhibition; human)
- Approved drug: ketanserin (inhibitor, inhibition, non-selective; pKi 6.3; human; PMID 8643547)
- Approved drug: reserpine (inhibitor, inhibition, non-selective; pKi 7.9; human; PMID 8643547)
- Approved drug: tetrabenazine (inhibitor, inhibition, non-selective; pKi 7.0; human; PMID 8643547)
- Approved drug: valbenazine (inhibitor, inhibition, selective; pKi 6.7; rat)
- [11C]DTBZ (inhibitor, inhibition, non-selective; human)
- [125I]7-azido-8-iodoketanserine (inhibitor, inhibition, non-selective; human; PMID 9325342)
- [125I]iodovinyl-TBZ (inhibitor, inhibition, non-selective; pKd 8.1; human; PMID 7855735)
- [3H]TBZOH (inhibitor, inhibition, non-selective; pKd 8.2; human; PMID 8910293)

Target: Vesicular monoamine transporter 2
Family: SLC18 family of vesicular amine transporters
Genes: human SLC18A2; mouse Slc18a2; rat Slc18a2